Organism: Saccharomyces cerevisiae S288C
Source: Saccharomyces Genome Database

Targets (81):
- YNCP0017C (tK(UUU)P), tRNA-Lys: chromatin immunoprecipitation-chip
- YNCB0013W (tQ(UUG)B), tRNA-Gln: microarray RNA expression level
- RCR1 (YBR005W), Rcr1p: microarray RNA expression level
- SLM4 (YBR077C), Slm4p: chromatin immunoprecipitation-chip
- ECM33 (YBR078W), Ecm33p: chromatin immunoprecipitation-chip
- AGP2 (YBR132C), Agp2p: chromatin immunoprecipitation-chip
- FTH1 (YBR207W), Fth1p: chromatin immunoprecipitation-chip
- PHO89 (YBR296C), Pho89p: chromatin immunoprecipitation-chip
- TYC1 (YBR296C-A), Tyc1p: chromatin immunoprecipitation-chip
- MAL33 (YBR297W), transcription factor MAL33: chromatin immunoprecipitation-chip
- GLK1 (YCL040W), glucokinase: microarray RNA expression level
- YDL023C: microarray RNA expression level
- MSH5 (YDL154W), MutS family protein MSH5: chromatin immunoprecipitation-chip
- CTH1 (YDR151C), putative mRNA-binding protein CTH1: chromatin immunoprecipitation-chip
- GIR2 (YDR152W), Gir2p: chromatin immunoprecipitation-chip
- CCC2 (YDR270W), Cu(2+)-transporting P-type ATPase CCC2: chromatin immunoprecipitation-chip
- APT2 (YDR441C), adenine phosphoribosyltransferase APT2: chromatin immunoprecipitation-chip
- JIP4 (YDR475C), Jip4p: chromatin immunoprecipitation-chip
- PRB1 (YEL060C), proteinase B: chromatin immunoprecipitation-chip
- FTR1 (YER145C), high-affinity iron permease FTR1: chromatin immunoprecipitation-chip
- LSM5 (YER146W), RNA-binding protein LSM5: chromatin immunoprecipitation-chip
- BMH1 (YER177W), 14-3-3 family protein BMH1: chromatin immunoprecipitation-chip
- FET5 (YFL041W), ferroxidase FET5: chromatin immunoprecipitation-chip
- YFL041W-A, uncharacterized protein: chromatin immunoprecipitation-chip
- LAM5 (YFL042C), Lam5p: chromatin immunoprecipitation-chip
- OLE1 (YGL055W), stearoyl-CoA 9-desaturase: chromatin immunoprecipitation-chip
- SDS23 (YGL056C), Sds23p: chromatin immunoprecipitation-chip
- AFT1 (YGL071W), DNA-binding transcription factor AFT1: chromatin immunoprecipitation-chip
- GTS1 (YGL181W), Gts1p: chromatin immunoprecipitation-chip
- MND1 (YGL183C), Mnd1p: chromatin immunoprecipitation-chip
- YGR130C, uncharacterized protein: chromatin immunoprecipitation-chip
- FHN1 (YGR131W), Fhn1p: chromatin immunoprecipitation-chip
- BTN2 (YGR142W), Btn2p: microarray RNA expression level
- AIM17 (YHL021C), Aim17p: microarray RNA expression level
- LSO1 (YJR005C-A), Lso1p: chromatin immunoprecipitation-chip
- POL31 (YJR006W), DNA-directed DNA polymerase delta subunit POL31: chromatin immunoprecipitation-chip
- HSL1 (YKL101W), protein kinase HSL1: chromatin immunoprecipitation-chip
- APE1 (YKL103C), metalloaminopeptidase APE1: chromatin immunoprecipitation-chip
- MRS4 (YKR052C), Fe(2+) transporter: chromatin immunoprecipitation-chip
- HSP104 (YLL026W), chaperone ATPase HSP104: microarray RNA expression level
- SMF3 (YLR034C), putative divalent metal ion transporter SMF3: chromatin immunoprecipitation-chip
- YPS1 (YLR120C), aspartyl protease: chromatin immunoprecipitation-chip
- YLR162W, uncharacterized protein: microarray RNA expression level
- RRT15 (YLR162W-A), Rrt15p: microarray RNA expression level
- NCW2 (YLR194C), Ncw2p: microarray RNA expression level
- HMX1 (YLR205C), Hmx1p: chromatin immunoprecipitation-chip
- ENT2 (YLR206W), epsin: chromatin immunoprecipitation-chip
- RCH1 (YMR034C), Rch1p: chromatin immunoprecipitation-chip
- IMP2 (YMR035W), endopeptidase catalytic subunit: chromatin immunoprecipitation-chip
- YMR085W, uncharacterized protein: microarray RNA expression level
- MMT1 (YMR177W), Mmt1p: chromatin immunoprecipitation-chip
- YMR265C, uncharacterized protein: chromatin immunoprecipitation-chip
- RSN1 (YMR266W), Rsn1p: chromatin immunoprecipitation-chip
- ATR2 (YMR279C), Atr2p: chromatin immunoprecipitation-chip
- YMR316C-A, uncharacterized protein: microarray RNA expression level
- DIA1 (YMR316W), Dia1p: microarray RNA expression level
- RHO2 (YNL090W), Rho family GTPase RHO2: chromatin immunoprecipitation-chip
- YNL193W, uncharacterized protein: chromatin immunoprecipitation-chip
- YNL194C, uncharacterized protein: chromatin immunoprecipitation-chip
- ZWF1 (YNL241C), glucose-6-phosphate dehydrogenase: chromatin immunoprecipitation-chip
- ATX1 (YNL259C), copper metallochaperone ATX1: chromatin immunoprecipitation-chip
- LTO1 (YNL260C), ribosome biosynthesis protein LTO1: chromatin immunoprecipitation-chip
- LYP1 (YNL268W), lysine permease: chromatin immunoprecipitation-chip
- ALP1 (YNL270C), arginine permease ALP1: chromatin immunoprecipitation-chip
- PCL1 (YNL289W), Pcl1p: microarray RNA expression level
- YOL014W, uncharacterized protein: microarray RNA expression level
- CMK2 (YOL016C), calmodulin-dependent protein kinase CMK2: microarray RNA expression level
- TMC1 (YOR052C), Tmc1p: microarray RNA expression level
- RCN2 (YOR220W), Rcn2p: microarray RNA expression level
- ISU2 (YOR226C), putative iron-binding protein ISU2: chromatin immunoprecipitation-chip
- HER1 (YOR227W), Her1p: chromatin immunoprecipitation-chip
- COT1 (YOR316C), metal cation transporter COT1: chromatin immunoprecipitation-chip
- YOR316C-A, uncharacterized protein: chromatin immunoprecipitation-chip
- FAA1 (YOR317W), long-chain fatty acid-CoA ligase FAA1: chromatin immunoprecipitation-chip
- YOR385W, uncharacterized protein: microarray RNA expression level
- YFS1 (YPL034W), Yfs1p: chromatin immunoprecipitation-chip
- SPO19 (YPL130W), Spo19p: microarray RNA expression level
- ISU1 (YPL135W), iron-binding protein ISU1: chromatin immunoprecipitation-chip
- GIP3 (YPL137C), protein phosphatase regulator GIP3: chromatin immunoprecipitation-chip
- CLB2 (YPR119W), B-type cyclin CLB2: chromatin immunoprecipitation-chip
- SUE1 (YPR151C), Sue1p: chromatin immunoprecipitation-chip

Regulator: AFT2
Regulator gene: YPL202C, Aft2p
